Reaction: Periplasmic lipopolysaccharide group O:52 with a short O antigen polysaccharide (MNXM1092157) + undecaprenyl diphosphate (MNXM1364680) = Periplasmic O antigen group O:52 polysaccharide with a short chain length (15 repeat units) (MNXM1092365) + Core oligosaccharide lipid A (MNXM47647)
Not balanced or not checked.
Compounds:
- Periplasmic lipopolysaccharide group O:52 with a short O antigen polysaccharide (MNXM1092157; biggM:LPS52_ST)
- undecaprenyl diphosphate (MNXM1364680; chebi:53042), C55H92O7P2, charge 0, SMILES CC(C)=CCCC(C)=CCCC(C)=CCCC(C)=CCCC(C)=CCCC(C)=CCCC(C)=CCCC(C)=CCCC(C)=CCCC(C)=CCCC(C)=CCOP(=O)(O)OP(=O)(O)O
- Periplasmic O antigen group O:52 polysaccharide with a short chain length (15 repeat units) (MNXM1092365; biggM:OA52_ST)
- Core oligosaccharide lipid A (MNXM47647; biggM:colipa), C176H307N2O100P4, charge -7, SMILES CCCCCCCCCCCCCC(=O)OC(CCCCCCCCCCC)CC(=O)OC1C(NC(=O)CC(CCCCCCCCCCC)OC(=O)CCCCCCCCCCC)C(OCC2OC(OP(=O)([O-])O)C(NC(=O)CC(O)CCCCCCCCCCC)C(OC(=O)CC(O)CCCCCCCCCCC)C2O)OC(COC2(C(=O)[O-])CC(OC3(C(=O)[O-])CC(OC4(C(=O)[O-])CC(O)C(O)C(C(O)CO)O4)C(OC4OC(C)C(O)C(O)C4O)C(C(O)CO)O3)C(OC3OC(C(O)CO)C(OP(=O)([O-])O)C(OC4OC(C(O)COC5OC(C(O)CO)C(O)C(O)C5O)C(OP(=O)([O-])O)C(OC5OC(COC6OC(CO)C(O)C(O)C6O)C(O)C(OC6OC(CO)C(O)C(O)C6OC6OC(COC7OC(C(O)CO)C(O)C(O)C7O)C(O)C(O)C6O)C5O)C4O)C3O)C(C(O)CO)O2)C1OP(=O)([O-])O

The same reaction in each source database:
- BiGG: H+ + Undecaprenyl diphosphate + Periplasmic lipopolysaccharide group O:52 with a short O antigen polysaccharide = Core oligosaccharide lipid A + Periplasmic O antigen group O:52 polysaccharide with a short chain length (15 repeat units)

Names: Short O-antigen polysaccharide consisting of 15 repeat units group O:52 to lipopolysaccharide ligase

Source identifiers: BiGG OA52LST
MetaNetX MNXR160013
